FANCF: pathway-derived functional interactions
Reactome functional interaction network. Organism: Homo sapiens.

FANCF acts on [activation, same complex, shared input] FANCD2, FANCI.
FANCF acts on [catalysis, same complex, shared input] RPS27A, UBA52, UBB, UBC.
FANCF inhibits (-) and is acted on by [activation, inhibition] ILF3, PRKRA.
FANCF is acted on by [activation, same complex, shared input] ATR, ATRIP, CENPS, EIF2AK2, FAAP24, FANCM, RPA1, RPA2.
FANCF is acted on by [activation] BARD1, BRCA1, CHEK1, HUS1, RAD1, RAD17, RAD9A, RFC2, RFC3, RFC4, RFC5, TOPBP1.
FANCF is functionally linked, without direction, to [catalysis, inhibition] USP1, WDR48.
FANCF is functionally linked, without direction, to [same complex, shared input] BLM, CENPX, DCLRE1A, EME1, ERCC1, ERCC4, FAAP100, FAAP20, FAN1, FANCA, FANCB, FANCC, FANCE, FANCG, FANCL, MUS81, POLN, RMI1, RPA3, SLX1A, SLX4, TOP3A, UBE2T.
FANCF is functionally linked, without direction, to [same complex] HES1, HSPA1B, HSPA8.
FANCF is functionally linked, without direction, to [same reaction] ADAR, DNAJC3, DUS2, NCK1, NPM1, SPHK1, STAT1, STAT3, TARBP2.